MNXR143889: reaction in the MetaNetX namespace

Reaction: 2-oxoglutarate (MNXM1368744) + H(+) (MNXM1) + 3',5-dihydroxy-3,4',7-trimethoxyflavone (MNXM4313) + O2 (MNXM735438) = CO2 (MNXM13) + succinate (MNXM25) + oxyayanin B (MNXM725101)
Mass and charge balanced.
Compounds:
- 2-oxoglutarate (MNXM1368744; chebi:16810), C5H4O5, charge -2, SMILES O=C([O-])CCC(=O)C(=O)[O-]
- H(+) (MNXM1; mnx:PROTON), H, charge 1, SMILES [H+]
- 3',5-dihydroxy-3,4',7-trimethoxyflavone (MNXM4313; chebi:77770), C18H15O7, charge -1, SMILES COC1=CC([O-])=C2C(=O)C(OC)=C(C3=CC(O)=C(OC)C=C3)OC2=C1
- O2 (MNXM735438; chebi:15379), O2, charge 0, SMILES O=O
- CO2 (MNXM13; chebi:16526), CO2, charge 0, SMILES O=C=O
- succinate (MNXM25; chebi:30031), C4H4O4, charge -2, SMILES O=C([O-])CCC(=O)[O-]
- oxyayanin B (MNXM725101; chebi:7855), C18H16O8, charge 0, SMILES COC1=CC2=C(C(=O)C(OC)=C(C3=CC(O)=C(OC)C=C3)O2)C(O)=C1O
EC numbers: 1.14.11

The same reaction in each source database:
- MetaCyc RXN-13844: 3,7,4'-trimethylquercetin + 2-oxoglutarate + dioxygen => 3,7,4'-trimethylquercetagetin + succinate + CO2
- ModelSEED rxn41587: O2 + 2-Oxoglutarate + 3,7,4'-Tri-O-methylquercetin = CO2 + Succinate + Oxyayanin B
